# SH3-containing GRB2-like protein 3-interacting protein 1
KEGG ortholog K20065
Symbol: SGIP1

## Functional classification
KEGG Orthology (KO) > Brite Hierarchies > Protein families: genetic information processing > Membrane trafficking
Membrane trafficking > Endocytosis > Clathrin-mediated endocytosis > Others

## Genes in model organisms
Homo sapiens (human): SGIP1
Mus musculus (house mouse): Sgip1
Rattus norvegicus (rat): Sgip1
Danio rerio (zebrafish): sgip1b, sgip1a

## Cross-references
GO: 0017124

## References
Dergai O et al. Intersectin 1 forms complexes with SGIP1 and Reps1 in clathrin-coated pits. Biochem Biophys Res Commun 402:408-13 (2010) PMID:20946875
